N1-citryl-N3-dec-2-enoyl-N3-hydroxy-1,3-diaminopropane (cpd31756) in ModelSEED biochemistry

formula C19H30N2O8, charge -2, mass 414.455; SMILES CCCCCCC/C=C/C(=O)N(O)CCCNC(=O)CC(O)(CC(=O)[O-])C(=O)[O-]; InChIKey SUSNSJBESYKACR-CSKARUKUSA-L

MetaCyc CPD-21019

Formed in:
- ATP + Citrate + N3-dec-2-enoyl-N3-hydroxy-1,3-diaminopropane <=> PPi + AMP + H+ + N1-citryl-N3-dec-2-enoyl-N3-hydroxy-1,3-diaminopropane (rxn47068)
Consumed in:
- ATP + L-2,4-Diaminobutyrate + N1-citryl-N3-dec-2-enoyl-N3-hydroxy-1,3-diaminopropane <=> PPi + AMP + H+ + N5-2,4-diaminobutanoate-N1-citryl-N3-dec-2-enoyl-N3-hydroxy-1,3-diaminopropane (rxn41590)